4-O-(beta-D-glucosyl)-(E)-coniferol + A = 4-O-(beta-D-glucosyl)-4-(E)-coniferyl aldehyde + AH2
Rhea reaction RHEA:76463

Left side:
- 4-O-(beta-D-glucosyl)-(E)-coniferol [coniferin]: CHEBI:16220; formula C16H22O8, charge 0; SMILES COc1cc(/C=C/CO)ccc1O[C@@H]1O[C@H](CO)[C@@H](O)[C@H](O)[C@H]1O
- A [hydrogen acceptor]: CHEBI:13193; formula R, charge 0; SMILES *
Right side:
- 4-O-(beta-D-glucosyl)-4-(E)-coniferyl aldehyde [coniferaldehyde β-D-glucoside]: CHEBI:136949; formula C16H20O8, charge 0; SMILES COc1cc(/C=C/C=O)ccc1O[C@@H]1O[C@H](CO)[C@@H](O)[C@H](O)[C@H]1O
- AH2 [hydrogen donor]: CHEBI:17499; formula H2R, charge 0; SMILES [H]*[H]
Reaction SMILES (left to right): COC1=CC(/C=C/CO)=CC=C1O[C@@H]1O[C@H](CO)[C@@H](O)[C@H](O)[C@H]1O.*>>COC1=C(O[C@@H]2O[C@H](CO)[C@@H](O)[C@H](O)[C@H]2O)C=CC(/C=C/C=O)=C1.[H]*[H]
Status: approved, chemically balanced.
Gene Ontology function: GO:0047645 alkan-1-ol dehydrogenase (acceptor) activity
Specific form of: a primary alcohol + A = an aldehyde + AH2 (RHEA:14685)

Enzymes curated in Swiss-Prot (1 proteins, 1 organisms):
- Arabidopsis thaliana (Mouse-ear cress): MEE23, Monolignol oxidoreductase AtBBE-like 15 (O64743; physiological direction left-to-right; experimental; PMID:26037923)

Literature: PMID:26037923
